Text mining of the figure suggests these Homo sapiens genes: WNT5A, WNT11, FZD2, GNA14, GNA13, GNAO1, GNA11, GNAI3, GNAL, GNA12, GNA15, GNAI1, GNAI2, GNAQ, GNB3, GNAS, GNAT3, GNAT2, GNB1, GNB4, GNB5, GNB2, GNAT1, GNAZ, GNGT2, GNG10, GNG11, GNG12, GNG13, GNG3, GNGT1, GNG5, GNG7, GNG8, PLCB3, PLCB4, PLCD1, PLCD3, PLCE1, PLCG2, PLCG1, PRKCA, PRKCB, PRKCE, PPP3CC, PPP3CB, PPP3CA, CAMK2D, PRKCD, CAMK2G, CAMK2A, CAMK2B, PRKCG, PRKCH, PRKCI, PPP3R2, PPP3R1, PRKCZ, PRKD1, PRKD3, NFATC4, NFAT5, NFATC3, NFATC2

Caption: Major elements of the noncanonical Wnt/Ca2+signaling pathway. Symbology as in .
Paper: Next Generation Sequencing Analysis of Gene Regulation in the Rat Model of Retinopathy of Prematurity. Rachel M. Griffith, et al. Doc Ophthalmol. ;127(1):13-31. PMC3775648, Figure 3
Pathway figure: Major elements of the noncanonical Wnt/Ca2+signaling pathway
